MNXR176098: glucuronate-2-sulfatase

Reaction: H(+) (MNXM1) + sulfate (MNXM58) + Heparan-sulfate-D-glucuronate (MNXM741637) = Heparan-sulfate-GlcA2S (MNXM741646) + H2O (WATER)
Mass and charge balanced.
EC numbers: 3.1.6.18 (glucuronate-2-sulfatase)

The same reaction in each source database:
- ModelSEED rxn21960 (glucuronate-2-sulfatase; RXN-11571.c; glucurono-2-sulfatase; polysaccharide-2-O-sulfo-D-glucuronate 2-sulfohydrolase): H2O + Heparan-sulfate-GlcA2S = Sulfate + H+ + Heparan-sulfate-D-glucuronate
- ModelSEED rxn21961 (glucuronate-2-sulfatase; RXN-11571.l; glucurono-2-sulfatase; polysaccharide-2-O-sulfo-D-glucuronate 2-sulfohydrolase): H2O + Heparan-sulfate-GlcA2S = Sulfate + H+ + Heparan-sulfate-D-glucuronate
